# MntR regulon

Organism: Corynebacterium amycolatum SK46
Source: RegPrecise 3
Regulator type: Transcription factor
Regulation mode: repressor
Size: 5 genes in 1 operons
Method: comparative genomics reconstruction; positions are relative to the first gene's start codon

Regulated operons:
Operon mntA-mntB-mntC-mntD-mntR
  Site: AAGTTCAATGGGTTGAAAAT at -153 (score 6.1)
  mntA (CORAM0001_0534): Manganese ABC transporter, substrate-binding protein
  mntB (CORAM0001_0535): Manganese ABC transporter, ATP-binding protein
  mntC (CORAM0001_0536): Manganese ABC transporter, permease protein 1
  mntD (CORAM0001_0537): Manganese ABC transporter, permease protein 2
  mntR (CORAM0001_0538): Mn-dependent transcriptional regulator MntR, DtxR family

Biological process: Manganese homeostasis
Effector: Manganese ion, (Mn2+)
Regulator family: DtxR
Regulator locus tag: CORAM0001_0538
Regulog: MntR - Corynebacteriaceae
